Canonical and non-canonical Wnt signaling pathways and their functional roles in leukemia
Targeting Wnt Signaling in Acute Lymphoblastic Leukemia. Samantha Hurwitz, et al. Cancers (Basel). 2025 Aug;17(15). PMC12345650, F2

Schematic representation of canonical and non-canonical Wnt signaling pathways and their functional roles in leukemia. Wnt signaling cascade is divided into two major branches: canonical (β-catenin-dependent) and non-canonical (β-catenin-independent) pathways. Left Panel: Canonical Wnt signaling: In presence of Wnt ligands (e.g., Wnt3a), binding to FZD and co-receptors LRP5/6 leads to DVL activation and inhibition of β-catenin destruction complex (composed of APC, CK1, GSK3β, and Axin). Stabilized β-catenin translocates into nucleus, where it interacts with TCF/LEF transcription factors to promote transcription of Wnt target genes such as c-Myc, Cyclin D1, Axin2, and Survivin, which drive cell proliferation, survival, and stemness, which are processes often hijacked by leukemic stem cells in ALL. Right Panel: Non-canonical Wnt signaling: Wnt5a-class ligands activate β-catenin-independent signaling. Wnt/Ca2+ pathway elevates intracellular calcium levels, activating CaMKII and PKC, which in turn stimulate NFAT-mediated transcriptional programs involved in migration and invasion. Planar cell polarity (PCP) pathway involves Dvl-mediated activation of small GTPases RhoA and Rac1, triggering downstream effectors ROCK and JNK. These pathways regulate cytoskeletal dynamics and directional migration which are features linked to leukemic progression

Possible Homo sapiens genes, matched automatically to the figure's text: LRP6, LRP5, APC, GSK3B, RHOA, RAC1, CCND1
